myelination enabled by eif2b3 (D.rerio)
GO-CAM causal activity model. Organism: Danio rerio.
Gene products: eif2b3

Activities:
1. activity of eif2b3 [mutant phenotype: PMID 33800130]
   is causally upstream of or within myelination [mutant phenotype: PMID 33800130]